Pathway: L-proline biosynthesis
Organism: Aspergillus nidulans (strain FGSC A4 / ATCC 38163 / CBS 112.46 / NRRL 194 / M139) (Emericella nidulans)

Class: Amino-acid biosynthesis

Sub-pathway: L-glutamate 5-semialdehyde from L-ornithine
Step 1 of 1: Ornithine aminotransferase, gene otaA, UniProt Q92413, EC 2.6.1.13
  a 2-oxocarboxylate + L-ornithine = L-glutamate 5-semialdehyde + an L-alpha-amino acid [RHEA:13877] PMID:10079330
  Cofactors: pyridoxal 5'-phosphate
  Location: Cytoplasm
